Organism: Homo sapiens

Regulation collected from pathway and interaction resources:
- EGFR (Epidermal growth factor receptor) acts on [this gene product] [CancerCellMap, HPRD, NetPath, PhosphoPoint, SPIKE, Wang; PMID 12577067, 17145710]
- Signalling regulators without a cited paper, each activates [this gene product]: FOS, JUN [Wang]
- Signalling regulators without a cited paper, each inhibits [this gene product]: NR3C1 [Wang]
- BRCA1 (Breast cancer type 1 susceptibility protein) induces transcription of [this gene product] [TRRUST; PMID 19882246]
- GLI2 (Transcription activator GLI2) induces transcription of [this gene product] [TFactS; PMID 16055733]
- STAT1 (Signal transducer and activator of transcription 1-alpha/beta) induces transcription of [this gene product] [PAZAR, SIGNOR, TRRUST, DoRothEA confidence A; PMID 21796151]
- STAT3 (Signal transducer and activator of transcription 3) induces transcription of [this gene product] [ENCODE-proximal, ExTRI, NTNU.Curated, SIGNOR, TRRUST, DoRothEA confidence D; PMID 21796151]
- STAT5A (Signal transducer and activator of transcription 5A) induces transcription of [this gene product] [TFactS; PMID 16293640]
- STAT5B (Signal transducer and activator of transcription 5B) induces transcription of [this gene product] [TFactS; PMID 16293640]
- hsa-miR-485-5p targets the mRNA of [this gene product] [miRTarBase; PMID 35706019, 38434984]
- Binding partners, no direction known: APC [HINT, SPIKE; PMID 26496610, 20936779]; CCDC85B [HPRD, InnateDB, SPIKE; PMID 16189514]; GAB2 [Cui2007, Wang]; GRB2 [DOMINO, NetPath, SPIKE, Wang; PMID 12577067, 17145710]; KRT6A [HPRD, SPIKE; PMID 16189514]; KRT7 [HPRD, NetPath; PMID 11591653, 12577067]

Intercellular roles and location: intracellular
NetPath pathways: Epidermal growth factor receptor (EGFR)

Target: KRT17
Identifier: Q04695
Protein name: Keratin, type I cytoskeletal 17